Compound: Erioflorin acetate
KEGG compound C09412

[Properties]
Formula: C21H26O7
Exact mass: 390.1679
Mol weight: 390.43

[Classification]
Phytochemical compounds > Terpenoids > Sesquiterpenoids (C15) > Germacrenes

[Cross-references]
CAS: 27542-23-0
PubChem: 11603
ChEBI: 4833
KNApSAcK: C00003260
J-GLOBAL: J2.769.840I
